MNXR203654: reaction in the MetaNetX namespace

Reaction: Ca(2+) (MNXM128) [side 1] + Zn(2+) (MNXM729215) [side 2] = Ca(2+) (MNXM128) [side 2] + Zn(2+) (MNXM729215) [side 1]
Mass and charge balanced. Transport between compartments.
Compounds:
- Ca(2+) (MNXM128; chebi:29108), Ca, charge 2, SMILES [Ca+2]
- Zn(2+) (MNXM729215; chebi:29105), Zn, charge 2, SMILES [Zn+2]

The same reaction in each source database:
- Rhea 82863: Zn(2+)(in) + Ca(2+)(out) = Zn(2+)(out) + Ca(2+)(in)
